imidacloprid
Homo sapiens, Comparative Toxicogenomics Database, MeSH C082359

Imidacloprid affects the expression of mRNA:
- AHR, AR, ESR2, PGR (PMID 35457321)
- CYP19A1 (PMID 29701941)

Imidacloprid results in increased activity of protein:
- CHRNA7 (PMID 34628512)
- CYP19A1 (PMID 28750898)
- SLC22A1 (PMID 31364238)

Imidacloprid results in decreased expression of protein:
- HSP90B1, HSPA5, HSPB1 (PMID 16884889)

Imidacloprid results in decreased activity of protein:
- SLC22A2, SLC22A8 (PMID 31364238)

Imidacloprid metabolite results in increased activity of protein:
- CHRNA7 (PMID 34628512)

Imidacloprid results in increased activity of protein mutant form:
- CHRNA7 (PMID 39393466)

Imidacloprid results in increased expression of:
- CYP3A7 (PMID 28750898)

Imidacloprid results in increased expression of mRNA:
- ESR1 (PMID 35457321)

Imidacloprid binds to protein:
- THRB (PMID 28973306)

Imidacloprid results in increased mutagenesis of gene:
- TK1 (PMID 30103639)

Interactions in context:
- imidacloprid results in increased activity of [CHRNA3 protein binds to CHRNB4 protein] (PMID 34628512)
- imidacloprid inhibits the reaction [Acetylcholine results in increased activity of [CHRNA4 protein binds to CHRNB2 protein]] (PMID 21538459)
- imidacloprid results in increased activity of [CHRNA4 protein binds to CHRNB2 protein] (PMID 34628512)
- imidacloprid results in increased activity of [CHRNA4 protein binds to CHRNB4 protein] (PMID 34628512)
- 1-(6-((3-methoxyestra-1,3,5(10)-trien-17-yl)amino)hexyl)-1H-pyrrole-2,5-dione affects the reaction [imidacloprid affects the expression of CYP19A1 mRNA] (PMID 29701941)
- [NADP co-treated with CYP3A4 protein] results in increased activity of imidacloprid analog (PMID 16153789)
- Estriol inhibits the reaction [imidacloprid results in increased expression of CYP3A7] (PMID 28750898)
- [imidacloprid co-treated with fipronil co-treated with Glyphosate] results in increased activity of and results in increased secretion of GPT protein (PMID 35850439)

Effects on cell and tissue processes:
- imidacloprid results in decreased apoptotic process, in Breast, Cell Line, Tumor (PMID 35457321)
- imidacloprid affects ATP metabolic process, in MCF-7 Cells, Intracellular Space (PMID 35457321)
- [imidacloprid affects ATP metabolic process] which results in decreased abundance of Adenosine Triphosphate, in MCF-7 Cells, Intracellular Space (PMID 35457321)
- imidacloprid results in increased calcium-mediated signaling, in Mesencephalon, Cell Line (PMID 33778899)
- imidacloprid affects cell population proliferation, in Breast, Cell Line, Tumor (PMID 35457321)
- 1-(5-chloro-2,4-dimethoxyphenyl)-3-(5-methylisoxazol-3-yl)urea inhibits the reaction [imidacloprid affects cellular calcium ion homeostasis], in Mesencephalon, Cell Line (PMID 33778899)
- 1-(5-chloro-2,4-dimethoxyphenyl)-3-(5-methylisoxazol-3-yl)urea promotes the reaction [imidacloprid affects cellular calcium ion homeostasis], in Mesencephalon, Cell Line (PMID 33778899)
- 1-(5-chloro-2,4-dimethoxyphenyl)-3-(5-methylisoxazol-3-yl)urea promotes the reaction [imidacloprid affects cellular calcium ion homeostasis], in Neurons, Cell Line, Tumor (PMID 33778899)
- imidacloprid affects cellular calcium ion homeostasis, in Mesencephalon, Cell Line (PMID 33778899)
- imidacloprid affects cellular calcium ion homeostasis, in Neurons, Cell Line, Tumor (PMID 33778899)
- imidacloprid inhibits the reaction [5-(2-azetidinylmethoxy)-2-chloropyridine affects cellular calcium ion homeostasis], in Neurons, Cell Line (PMID 33778899)
- imidacloprid inhibits the reaction [Acetylcholine affects cellular calcium ion homeostasis], in Mesencephalon, Cell Line (PMID 33778899)
- imidacloprid inhibits the reaction [Nicotine affects cellular calcium ion homeostasis], in Mesencephalon, Cell Line (PMID 33778899)
- Mecamylamine inhibits the reaction [imidacloprid affects cellular calcium ion homeostasis], in Neurons, Cell Line, Tumor (PMID 33778899)
- [Glyphosate co-treated with fipronil] promotes the reaction [imidacloprid results in decreased cellular metabolic process], in Hep G2 Cells (PMID 35850439)
- [Glyphosate co-treated with imidacloprid] promotes the reaction [fipronil results in decreased cellular metabolic process], in Hep G2 Cells (PMID 35850439)
- [imidacloprid co-treated with fipronil] promotes the reaction [Glyphosate results in decreased cellular metabolic process], in Hep G2 Cells (PMID 35850439)
- imidacloprid results in decreased cellular metabolic process, in Hep G2 Cells (PMID 35850439)
- imidacloprid results in decreased cellular metabolic process, in MCF-7 Cells (PMID 35457321)
- imidacloprid results in increased cellular metabolic process, in Breast, Cell Line, Tumor (PMID 35457321)
- imidacloprid affects estrogen secretion, in MCF-7 Cells, Extracellular Fluid (PMID 35457321)
- imidacloprid affects estrogen secretion, in Breast, Cell Line, Tumor, Extracellular Fluid (PMID 35457321)
- [imidacloprid affects estrogen secretion] which results in increased secretion of Estradiol, in MCF-7 Cells, Extracellular Fluid (PMID 35457321)
- [imidacloprid affects estrogen secretion] which results in increased secretion of Estradiol, in Breast, Cell Line, Tumor, Extracellular Fluid (PMID 35457321)
- imidacloprid affects hormone metabolic process, in Serum (PMID 34073889)
- [fipronil co-treated with imidacloprid co-treated with Glyphosate] results in increased L-aspartate:2-oxoglutarate aminotransferase activity, in Hep G2 Cells, Extracellular Fluid (PMID 35850439)
- [imidacloprid co-treated with fipronil co-treated with Glyphosate] results in increased mitochondrial depolarization, in Hep G2 Cells, Mitochondria (PMID 35850439)
- imidacloprid results in decreased mitotic cytokinesis, in Lymphoid Progenitor Cells, Cell Line, Transformed (PMID 30103639)
- 1-(5-chloro-2,4-dimethoxyphenyl)-3-(5-methylisoxazol-3-yl)urea promotes the reaction [imidacloprid metabolite results in increased positive regulation of cytosolic calcium ion concentration], in Embryo, Mammalian, Neural Stem Cells, Cell Line (PMID 34628512)
- imidacloprid inhibits the reaction [[Nicotine co-treated with 1-(5-chloro-2,4-dimethoxyphenyl)-3-(5-methylisoxazol-3-yl)urea] results in increased positive regulation of cytosolic calcium ion concentration], in Neural Stem Cells, Cell Line, Tumor (PMID 34628512)
- imidacloprid metabolite inhibits the reaction [Nicotine results in increased positive regulation of cytosolic calcium ion concentration], in Embryo, Mammalian, Neural Stem Cells, Cell Line (PMID 34628512)
- imidacloprid metabolite results in increased positive regulation of cytosolic calcium ion concentration, in Embryo, Mammalian, Neural Stem Cells, Cell Line (PMID 34628512)
- imidacloprid affects reactive oxygen species metabolic process, in MCF-7 Cells, Intracellular Space (PMID 35457321)
- imidacloprid affects reactive oxygen species metabolic process, in Breast, Cell Line, Tumor, Intracellular Space (PMID 35457321)
- [imidacloprid affects reactive oxygen species metabolic process] which results in decreased abundance of Reactive Oxygen Species, in Breast, Cell Line, Tumor, Intracellular Space (PMID 35457321)
- [imidacloprid affects reactive oxygen species metabolic process] which results in increased abundance of Reactive Oxygen Species, in MCF-7 Cells, Intracellular Space (PMID 35457321)
- imidacloprid results in increased triglyceride biosynthetic process, in Hep G2 Cells (PMID 30738135)
